Richards2016 - Genome-scale metabolic reconstruction of Methanococcus maripaludis (iMR539) (BioModels BIOMD0000001099): Polyamine Metabolism
Organism: Methanococcus maripaludis
3 reactions and 2 genes.

1. S-Adenosyl-L-methionine carboxy-lyase (rxn00127[c0]), EC 4.1.1.50
   H+ + S-Adenosyl-L-methionine => CO2 + S-Adenosylmethioninamine  (cytosol)
   Genes: MMP1583

2. S-Adenosylmethioninamine:putrescine 3-aminopropyltransferase (rxn01406[c0]), EC 2.5.1.16
   Putrescine + S-Adenosylmethioninamine => H+ + 5-Methylthioadenosine + Spermidine  (cytosol)
   Genes: MMP1584

3. L-Ornithine carboxy-lyase (rxn00470[c0]), EC 4.1.1.17
   H+ + Ornithine => CO2 + Putrescine  (cytosol)